Secondary metabolite biosynthesis in Cochliobolus lunatus (Filamentous fungus) (Curvularia lunata)

Class: Secondary metabolite biosynthesis

Member: Zaragozic acid A biosynthesis cluster protein 1, gene clz1, UniProt A0A345BJN9
  Function: Part of the gene cluster that mediates the biosynthesis of squalestatin S1 (SQS1, also known as zaragozic acid A), a heavily oxidized fungal polyketide that offers potent cholesterol lowering activity by targeting squalene synthase (SS) (PubMed:28605916). SQS1 is composed of a 2,8-dioxobicyclic[3.2.1]octane-3,4,5-tricarboxyclic acid core that is connected to two lipophilic polyketide arms (PubMed:28605916). These initial steps feature the priming of an unusual benzoic acid starter unit onto the highly reducing polyketide synthase clz14, followed by oxaloacetate extension and product release to generate a tricarboxylic acid containing product (PubMed:28605916). The phenylalanine ammonia lyase (PAL) clz10 and the acyl-CoA ligase clz12 are involved in transforming phenylalanine into benzoyl-CoA (PubMed:28605916). The citrate synthase-like protein clz17 is involved in connecting the C-alpha-carbons of the hexaketide chain and oxaloacetate to afford the tricarboxylic acid unit (PubMed:28605916). The potential hydrolytic enzymes, clz11 and clz13, are in close proximity to pks2 and may participate in product release (PubMed:28605916). On the other side, the tetraketide arm is synthesized by a the squalestatin tetraketide synthase clz2 and enzymatically esterified to the core in the last biosynthetic step, by the acetyltransferase clz6 (By similarity). The biosynthesis of the tetraketide must involve 3 rounds of chain extension (By similarity). After the first and second rounds methyl-transfer occurs, and in all rounds of extension the ketoreductase and dehydratase are active (By similarity). The enoyl reductase and C-MeT of clz2 are not active in the final round of extension (By similarity). The acetyltransferase clz6 appears to have a broad substrate selectivity for its acyl CoA substrate, allowing the in vitro synthesis of novel squalestatins (By similarity). The biosynthesis of SQS1 requires several oxidative steps likely performed by oxidoreductases clz3, clz15 and clz16 (Probable). Finally, in support of the identification of the cluster as being responsible for SQS1 production, the cluster contains a gene encoding a putative squalene synthase (SS) clz20, suggesting a likely mechanism for self-resistance (Probable).
  Evidence for the pathway: curator inference (PMID:28605916)
Member: Phenylalanine ammonia-lyase, gene clz10, UniProt A0A345BJN1, EC 4.3.1.24
  L-phenylalanine = (E)-cinnamate + NH4(+) [RHEA:21384]
  Location: Cytoplasm
  Function: Phenylalanine ammonia-lyase; part of the gene cluster that mediates the biosynthesis of squalestatin S1 (SQS1, also known as zaragozic acid A), a heavily oxidized fungal polyketide that offers potent cholesterol lowering activity by targeting squalene synthase (SS) (PubMed:28605916). SQS1 is composed of a 2,8-dioxobicyclic[3.2.1]octane-3,4,5-tricarboxyclic acid core that is connected to two lipophilic polyketide arms (PubMed:28605916). These initial steps feature the priming of an unusual benzoic acid starter unit onto the highly reducing polyketide synthase clz14, followed by oxaloacetate extension and product release to generate a tricarboxylic acid containing product (PubMed:28605916). The phenylalanine ammonia lyase (PAL) clz10 and the acyl-CoA ligase clz12 are involved in transforming phenylalanine into benzoyl-CoA (PubMed:28605916). The citrate synthase-like protein clz17 is involved in connecting the C-alpha-carbons of the hexaketide chain and oxaloacetate to afford the tricarboxylic acid unit (PubMed:28605916). The potential hydrolytic enzymes, clz11 and clz13, are in close proximity to pks2 and may participate in product release (PubMed:28605916). On the other side, the tetraketide arm is synthesized by a the squalestatin tetraketide synthase clz2 and enzymatically esterified to the core in the last biosynthetic step, by the acetyltransferase clz6 (By similarity). The biosynthesis of the tetraketide must involve 3 rounds of chain extension (By similarity). After the first and second rounds methyl-transfer occurs, and in all rounds of extension the ketoreductase and dehydratase are active (By similarity). The enoyl reductase and C-MeT of clz2 are not active in the final round of extension (By similarity). The acetyltransferase clz6 appears to have a broad substrate selectivity for its acyl CoA substrate, allowing the in vitro synthesis of novel squalestatins (By similarity). The biosynthesis of SQS1 requires several oxidative steps likely performed by oxidoreductases clz3, clz15 and clz16 (Probable). Finally, in support of the identification of the cluster as being responsible for SQS1 production, the cluster contains a gene encoding a putative squalene synthase (SS) clz20, suggesting a likely mechanism for self-resistance (Probable).
  Evidence for the pathway: experimental (PMID:28605916)
Member: Probable carboxylesterase clz11, gene clz11, UniProt A0A345BJN2, EC 3.1.1.1
  a carboxylic ester + H2O = an alcohol + a carboxylate + H(+) [RHEA:21164]
  Function: Probable carboxylesterase; part of the gene cluster that mediates the biosynthesis of squalestatin S1 (SQS1, also known as zaragozic acid A), a heavily oxidized fungal polyketide that offers potent cholesterol lowering activity by targeting squalene synthase (SS) (PubMed:28605916). SQS1 is composed of a 2,8-dioxobicyclic[3.2.1]octane-3,4,5-tricarboxyclic acid core that is connected to two lipophilic polyketide arms (PubMed:28605916). These initial steps feature the priming of an unusual benzoic acid starter unit onto the highly reducing polyketide synthase clz14, followed by oxaloacetate extension and product release to generate a tricarboxylic acid containing product (PubMed:28605916). The phenylalanine ammonia lyase (PAL) clz10 and the acyl-CoA ligase clz12 are involved in transforming phenylalanine into benzoyl-CoA (PubMed:28605916). The citrate synthase-like protein clz17 is involved in connecting the C-alpha-carbons of the hexaketide chain and oxaloacetate to afford the tricarboxylic acid unit (PubMed:28605916). The potential hydrolytic enzymes, clz11 and clz13, are in close proximity to pks2 and may participate in product release (PubMed:28605916). On the other side, the tetraketide arm is synthesized by a the squalestatin tetraketide synthase clz2 and enzymatically esterified to the core in the last biosynthetic step, by the acetyltransferase clz6 (By similarity). The biosynthesis of the tetraketide must involve 3 rounds of chain extension (By similarity). After the first and second rounds methyl-transfer occurs, and in all rounds of extension the ketoreductase and dehydratase are active (By similarity). The enoyl reductase and C-MeT of clz2 are not active in the final round of extension (By similarity). The acetyltransferase clz6 appears to have a broad substrate selectivity for its acyl CoA substrate, allowing the in vitro synthesis of novel squalestatins (By similarity). The biosynthesis of SQS1 requires several oxidative steps likely performed by oxidoreductases clz3, clz15 and clz16 (Probable). Finally, in support of the identification of the cluster as being responsible for SQS1 production, the cluster contains a gene encoding a putative squalene synthase (SS) clz20, suggesting a likely mechanism for self-resistance (Probable).
  Evidence for the pathway: experimental (PMID:28605916)
Member: Acyl-CoA ligase clz12, gene clz12, UniProt A0A345BJN3, EC 6.2.1.-
  Function: Acyl-CoA ligase; part of the gene cluster that mediates the biosynthesis of squalestatin S1 (SQS1, also known as zaragozic acid A), a heavily oxidized fungal polyketide that offers potent cholesterol lowering activity by targeting squalene synthase (SS) (PubMed:28605916). SQS1 is composed of a 2,8-dioxobicyclic[3.2.1]octane-3,4,5-tricarboxyclic acid core that is connected to two lipophilic polyketide arms (PubMed:28605916). These initial steps feature the priming of an unusual benzoic acid starter unit onto the highly reducing polyketide synthase clz14, followed by oxaloacetate extension and product release to generate a tricarboxylic acid containing product (PubMed:28605916). The phenylalanine ammonia lyase (PAL) clz10 and the acyl-CoA ligase clz12 are involved in transforming phenylalanine into benzoyl-CoA (PubMed:28605916). The citrate synthase-like protein clz17 is involved in connecting the C-alpha-carbons of the hexaketide chain and oxaloacetate to afford the tricarboxylic acid unit (PubMed:28605916). The potential hydrolytic enzymes, clz11 and clz13, are in close proximity to pks2 and may participate in product release (PubMed:28605916). On the other side, the tetraketide arm is synthesized by a the squalestatin tetraketide synthase clz2 and enzymatically esterified to the core in the last biosynthetic step, by the acetyltransferase clz6 (By similarity). The biosynthesis of the tetraketide must involve 3 rounds of chain extension (By similarity). After the first and second rounds methyl-transfer occurs, and in all rounds of extension the ketoreductase and dehydratase are active (By similarity). The enoyl reductase and C-MeT of clz2 are not active in the final round of extension (By similarity). The acetyltransferase clz6 appears to have a broad substrate selectivity for its acyl CoA substrate, allowing the in vitro synthesis of novel squalestatins (By similarity). The biosynthesis of SQS1 requires several oxidative steps likely performed by oxidoreductases clz3, clz15 and clz16 (Probable). Finally, in support of the identification of the cluster as being responsible for SQS1 production, the cluster contains a gene encoding a putative squalene synthase (SS) clz20, suggesting a likely mechanism for self-resistance (Probable).
  Evidence for the pathway: experimental (PMID:28605916)
Member: Probable hydrolase clz13, gene clz13, UniProt A0A345BJP5, EC 3.5.-.-
  Function: Probable hydrolase; part of the gene cluster that mediates the biosynthesis of squalestatin S1 (SQS1, also known as zaragozic acid A), a heavily oxidized fungal polyketide that offers potent cholesterol lowering activity by targeting squalene synthase (SS) (PubMed:28605916). SQS1 is composed of a 2,8-dioxobicyclic[3.2.1]octane-3,4,5-tricarboxyclic acid core that is connected to two lipophilic polyketide arms (PubMed:28605916). These initial steps feature the priming of an unusual benzoic acid starter unit onto the highly reducing polyketide synthase clz14, followed by oxaloacetate extension and product release to generate a tricarboxylic acid containing product (PubMed:28605916). The phenylalanine ammonia lyase (PAL) clz10 and the acyl-CoA ligase clz12 are involved in transforming phenylalanine into benzoyl-CoA (PubMed:28605916). The citrate synthase-like protein clz17 is involved in connecting the C-alpha-carbons of the hexaketide chain and oxaloacetate to afford the tricarboxylic acid unit (PubMed:28605916). The potential hydrolytic enzymes, clz11 and clz13, are in close proximity to pks2 and may participate in product release (PubMed:28605916). On the other side, the tetraketide arm is synthesized by a the squalestatin tetraketide synthase clz2 and enzymatically esterified to the core in the last biosynthetic step, by the acetyltransferase clz6 (By similarity). The biosynthesis of the tetraketide must involve 3 rounds of chain extension (By similarity). After the first and second rounds methyl-transfer occurs, and in all rounds of extension the ketoreductase and dehydratase are active (By similarity). The enoyl reductase and C-MeT of clz2 are not active in the final round of extension (By similarity). The acetyltransferase clz6 appears to have a broad substrate selectivity for its acyl CoA substrate, allowing the in vitro synthesis of novel squalestatins (By similarity). The biosynthesis of SQS1 requires several oxidative steps likely performed by oxidoreductases clz3, clz15 and clz16 (Probable). Finally, in support of the identification of the cluster as being responsible for SQS1 production, the cluster contains a gene encoding a putative squalene synthase (SS) clz20, suggesting a likely mechanism for self-resistance (Probable).
  Evidence for the pathway: experimental (PMID:28605916)
Member: Squalestatin hexaketide synthase clz14, gene clz14, UniProt A0A345BJN0, EC 2.3.1.-
  Function: Highly reducing polyketide synthase (HR-PKS); part of the gene cluster that mediates the biosynthesis of squalestatin S1 (SQS1, also known as zaragozic acid A), a heavily oxidized fungal polyketide that offers potent cholesterol lowering activity by targeting squalene synthase (SS) (PubMed:28605916). SQS1 is composed of a 2,8-dioxobicyclic[3.2.1]octane-3,4,5-tricarboxyclic acid core that is connected to two lipophilic polyketide arms (PubMed:28605916). These initial steps feature the priming of an unusual benzoic acid starter unit onto the highly reducing polyketide synthase clz14, followed by oxaloacetate extension and product release to generate a tricarboxylic acid containing product (PubMed:28605916). The phenylalanine ammonia lyase (PAL) clz10 and the acyl-CoA ligase clz12 are involved in transforming phenylalanine into benzoyl-CoA (PubMed:28605916). The citrate synthase-like protein clz17 is involved in connecting the C-alpha-carbons of the hexaketide chain and oxaloacetate to afford the tricarboxylic acid unit (PubMed:28605916). The potential hydrolytic enzymes, clz11 and clz13, are in close proximity to pks2 and may participate in product release (PubMed:28605916). On the other side, the tetraketide arm is synthesized by a the squalestatin tetraketide synthase clz2 and enzymatically esterified to the core in the last biosynthetic step, by the acetyltransferase clz6 (By similarity). The biosynthesis of the tetraketide must involve 3 rounds of chain extension (By similarity). After the first and second rounds methyl-transfer occurs, and in all rounds of extension the ketoreductase and dehydratase are active (By similarity). The enoyl reductase and C-MeT of clz2 are not active in the final round of extension (By similarity). The acetyltransferase clz6 appears to have a broad substrate selectivity for its acyl CoA substrate, allowing the in vitro synthesis of novel squalestatins (By similarity). The biosynthesis of SQS1 requires several oxidative steps likely performed by oxidoreductases clz3, clz15 and clz16 (Probable). Finally, in support of the identification of the cluster as being responsible for SQS1 production, the cluster contains a gene encoding a putative squalene synthase (SS) clz20, suggesting a likely mechanism for self-resistance (Probable).
  Evidence for the pathway: experimental (PMID:28605916)
Member: Oxidoreductase clz15, gene clz15, UniProt A0A345BJP6, EC 1.-.-.-
  Function: Oxidoreductase; part of the gene cluster that mediates the biosynthesis of squalestatin S1 (SQS1, also known as zaragozic acid A), a heavily oxidized fungal polyketide that offers potent cholesterol lowering activity by targeting squalene synthase (SS) (PubMed:28605916). SQS1 is composed of a 2,8-dioxobicyclic[3.2.1]octane-3,4,5-tricarboxyclic acid core that is connected to two lipophilic polyketide arms (PubMed:28605916). These initial steps feature the priming of an unusual benzoic acid starter unit onto the highly reducing polyketide synthase clz14, followed by oxaloacetate extension and product release to generate a tricarboxylic acid containing product (PubMed:28605916). The phenylalanine ammonia lyase (PAL) clz10 and the acyl-CoA ligase clz12 are involved in transforming phenylalanine into benzoyl-CoA (PubMed:28605916). The citrate synthase-like protein clz17 is involved in connecting the C-alpha-carbons of the hexaketide chain and oxaloacetate to afford the tricarboxylic acid unit (PubMed:28605916). The potential hydrolytic enzymes, clz11 and clz13, are in close proximity to pks2 and may participate in product release (PubMed:28605916). On the other side, the tetraketide arm is synthesized by a the squalestatin tetraketide synthase clz2 and enzymatically esterified to the core in the last biosynthetic step, by the acetyltransferase clz6 (By similarity). The biosynthesis of the tetraketide must involve 3 rounds of chain extension (By similarity). After the first and second rounds methyl-transfer occurs, and in all rounds of extension the ketoreductase and dehydratase are active (By similarity). The enoyl reductase and C-MeT of clz2 are not active in the final round of extension (By similarity). The acetyltransferase clz6 appears to have a broad substrate selectivity for its acyl CoA substrate, allowing the in vitro synthesis of novel squalestatins (By similarity). The biosynthesis of SQS1 requires several oxidative steps likely performed by oxidoreductases clz3, clz15 and clz16 (Probable). Finally, in support of the identification of the cluster as being responsible for SQS1 production, the cluster contains a gene encoding a putative squalene synthase (SS) clz20, suggesting a likely mechanism for self-resistance (Probable).
  Evidence for the pathway: curator inference (PMID:28605916)
Member: Oxidoreductase clz16, gene clz16, UniProt A0A345BJP7, EC 1.-.-.-
  Function: Oxidoreductase; part of the gene cluster that mediates the biosynthesis of squalestatin S1 (SQS1, also known as zaragozic acid A), a heavily oxidized fungal polyketide that offers potent cholesterol lowering activity by targeting squalene synthase (SS) (PubMed:28605916). SQS1 is composed of a 2,8-dioxobicyclic[3.2.1]octane-3,4,5-tricarboxyclic acid core that is connected to two lipophilic polyketide arms (PubMed:28605916). These initial steps feature the priming of an unusual benzoic acid starter unit onto the highly reducing polyketide synthase clz14, followed by oxaloacetate extension and product release to generate a tricarboxylic acid containing product (PubMed:28605916). The phenylalanine ammonia lyase (PAL) clz10 and the acyl-CoA ligase clz12 are involved in transforming phenylalanine into benzoyl-CoA (PubMed:28605916). The citrate synthase-like protein clz17 is involved in connecting the C-alpha-carbons of the hexaketide chain and oxaloacetate to afford the tricarboxylic acid unit (PubMed:28605916). The potential hydrolytic enzymes, clz11 and clz13, are in close proximity to pks2 and may participate in product release (PubMed:28605916). On the other side, the tetraketide arm is synthesized by a the squalestatin tetraketide synthase clz2 and enzymatically esterified to the core in the last biosynthetic step, by the acetyltransferase clz6 (By similarity). The biosynthesis of the tetraketide must involve 3 rounds of chain extension (By similarity). After the first and second rounds methyl-transfer occurs, and in all rounds of extension the ketoreductase and dehydratase are active (By similarity). The enoyl reductase and C-MeT of clz2 are not active in the final round of extension (By similarity). The acetyltransferase clz6 appears to have a broad substrate selectivity for its acyl CoA substrate, allowing the in vitro synthesis of novel squalestatins (By similarity). The biosynthesis of SQS1 requires several oxidative steps likely performed by oxidoreductases clz3, clz15 and clz16 (Probable). Finally, in support of the identification of the cluster as being responsible for SQS1 production, the cluster contains a gene encoding a putative squalene synthase (SS) clz20, suggesting a likely mechanism for self-resistance (Probable).
  Evidence for the pathway: curator inference (PMID:28605916)
Member: Citrate synthase-like protein clz17, gene clz17, UniProt A0A345BJN4, EC 2.3.3.-
  Function: Citrate synthase-like protein; part of the gene cluster that mediates the biosynthesis of squalestatin S1 (SQS1, also known as zaragozic acid A), a heavily oxidized fungal polyketide that offers potent cholesterol lowering activity by targeting squalene synthase (SS) (PubMed:28605916). SQS1 is composed of a 2,8-dioxobicyclic[3.2.1]octane-3,4,5-tricarboxyclic acid core that is connected to two lipophilic polyketide arms (PubMed:28605916). These initial steps feature the priming of an unusual benzoic acid starter unit onto the highly reducing polyketide synthase clz14, followed by oxaloacetate extension and product release to generate a tricarboxylic acid containing product (PubMed:28605916). The phenylalanine ammonia lyase (PAL) clz10 and the acyl-CoA ligase clz12 are involved in transforming phenylalanine into benzoyl-CoA (PubMed:28605916). The citrate synthase-like protein clz17 is involved in connecting the C-alpha-carbons of the hexaketide chain and oxaloacetate to afford the tricarboxylic acid unit (PubMed:28605916). The potential hydrolytic enzymes, clz11 and clz13, are in close proximity to pks2 and may participate in product release (PubMed:28605916). On the other side, the tetraketide arm is synthesized by a the squalestatin tetraketide synthase clz2 and enzymatically esterified to the core in the last biosynthetic step, by the acetyltransferase clz6 (By similarity). The biosynthesis of the tetraketide must involve 3 rounds of chain extension (By similarity). After the first and second rounds methyl-transfer occurs, and in all rounds of extension the ketoreductase and dehydratase are active (By similarity). The enoyl reductase and C-MeT of clz2 are not active in the final round of extension (By similarity). The acetyltransferase clz6 appears to have a broad substrate selectivity for its acyl CoA substrate, allowing the in vitro synthesis of novel squalestatins (By similarity). The biosynthesis of SQS1 requires several oxidative steps likely performed by oxidoreductases clz3, clz15 and clz16 (Probable). Finally, in support of the identification of the cluster as being responsible for SQS1 production, the cluster contains a gene encoding a putative squalene synthase (SS) clz20, suggesting a likely mechanism for self-resistance (Probable).
  Evidence for the pathway: experimental (PMID:28605916)
Member: Acyltransferase clz18, gene clz18, UniProt A0A345BJP8, EC 2.3.1.-
  Location: Membrane; Multi-pass membrane protein
  Function: Acyltransferase; part of the gene cluster that mediates the biosynthesis of squalestatin S1 (SQS1, also known as zaragozic acid A), a heavily oxidized fungal polyketide that offers potent cholesterol lowering activity by targeting squalene synthase (SS) (PubMed:28605916). SQS1 is composed of a 2,8-dioxobicyclic[3.2.1]octane-3,4,5-tricarboxyclic acid core that is connected to two lipophilic polyketide arms (PubMed:28605916). These initial steps feature the priming of an unusual benzoic acid starter unit onto the highly reducing polyketide synthase clz14, followed by oxaloacetate extension and product release to generate a tricarboxylic acid containing product (PubMed:28605916). The phenylalanine ammonia lyase (PAL) clz10 and the acyl-CoA ligase clz12 are involved in transforming phenylalanine into benzoyl-CoA (PubMed:28605916). The citrate synthase-like protein clz17 is involved in connecting the C-alpha-carbons of the hexaketide chain and oxaloacetate to afford the tricarboxylic acid unit (PubMed:28605916). The potential hydrolytic enzymes, clz11 and clz13, are in close proximity to pks2 and may participate in product release (PubMed:28605916). On the other side, the tetraketide arm is synthesized by a the squalestatin tetraketide synthase clz2 and enzymatically esterified to the core in the last biosynthetic step, by the acetyltransferase clz6 (By similarity). The biosynthesis of the tetraketide must involve 3 rounds of chain extension (By similarity). After the first and second rounds methyl-transfer occurs, and in all rounds of extension the ketoreductase and dehydratase are active (By similarity). The enoyl reductase and C-MeT of clz2 are not active in the final round of extension (By similarity). The acetyltransferase clz6 appears to have a broad substrate selectivity for its acyl CoA substrate, allowing the in vitro synthesis of novel squalestatins (By similarity). The biosynthesis of SQS1 requires several oxidative steps likely performed by oxidoreductases clz3, clz15 and clz16 (Probable). Finally, in support of the identification of the cluster as being responsible for SQS1 production, the cluster contains a gene encoding a putative squalene synthase (SS) clz20, suggesting a likely mechanism for self-resistance (Probable).
  Evidence for the pathway: curator inference (PMID:28605916)
Member: Squalestatin tetraketide synthase clz2, gene clz2, UniProt A0A345BJP0, EC 2.3.1.-
  Function: Highly reducing polyketide synthase (HR-PKS); part of the gene cluster that mediates the biosynthesis of squalestatin S1 (SQS1, also known as zaragozic acid A), a heavily oxidized fungal polyketide that offers potent cholesterol lowering activity by targeting squalene synthase (SS) (PubMed:28605916). SQS1 is composed of a 2,8-dioxobicyclic[3.2.1]octane-3,4,5-tricarboxyclic acid core that is connected to two lipophilic polyketide arms (PubMed:28605916). These initial steps feature the priming of an unusual benzoic acid starter unit onto the highly reducing polyketide synthase clz14, followed by oxaloacetate extension and product release to generate a tricarboxylic acid containing product (PubMed:28605916). The phenylalanine ammonia lyase (PAL) clz10 and the acyl-CoA ligase clz12 are involved in transforming phenylalanine into benzoyl-CoA (PubMed:28605916). The citrate synthase-like protein clz17 is involved in connecting the C-alpha-carbons of the hexaketide chain and oxaloacetate to afford the tricarboxylic acid unit (PubMed:28605916). The potential hydrolytic enzymes, clz11 and clz13, are in close proximity to pks2 and may participate in product release (PubMed:28605916). On the other side, the tetraketide arm is synthesized by a the squalestatin tetraketide synthase clz2 and enzymatically esterified to the core in the last biosynthetic step, by the acetyltransferase clz6 (By similarity). The biosynthesis of the tetraketide must involve 3 rounds of chain extension (By similarity). After the first and second rounds methyl-transfer occurs, and in all rounds of extension the ketoreductase and dehydratase are active (By similarity). The enoyl reductase and C-MeT of clz2 are not active in the final round of extension (By similarity). The acetyltransferase clz6 appears to have a broad substrate selectivity for its acyl CoA substrate, allowing the in vitro synthesis of novel squalestatins (By similarity). The biosynthesis of SQS1 requires several oxidative steps likely performed by oxidoreductases clz3, clz15 and clz16 (Probable). Finally, in support of the identification of the cluster as being responsible for SQS1 production, the cluster contains a gene encoding a putative squalene synthase (SS) clz20, suggesting a likely mechanism for self-resistance (Probable).
  Evidence for the pathway: curator inference (PMID:28605916)
Member: Probable copper-dependent oxygenase clz3, gene clz3, UniProt A0A345BJP1, EC 1.-.-.-
  Location: Membrane; Single-pass membrane protein
  Function: Probable copper-dependent oxygenase; part of the gene cluster that mediates the biosynthesis of squalestatin S1 (SQS1, also known as zaragozic acid A), a heavily oxidized fungal polyketide that offers potent cholesterol lowering activity by targeting squalene synthase (SS) (PubMed:28605916). SQS1 is composed of a 2,8-dioxobicyclic[3.2.1]octane-3,4,5-tricarboxyclic acid core that is connected to two lipophilic polyketide arms (PubMed:28605916). These initial steps feature the priming of an unusual benzoic acid starter unit onto the highly reducing polyketide synthase clz14, followed by oxaloacetate extension and product release to generate a tricarboxylic acid containing product (PubMed:28605916). The phenylalanine ammonia lyase (PAL) clz10 and the acyl-CoA ligase clz12 are involved in transforming phenylalanine into benzoyl-CoA (PubMed:28605916). The citrate synthase-like protein clz17 is involved in connecting the C-alpha-carbons of the hexaketide chain and oxaloacetate to afford the tricarboxylic acid unit (PubMed:28605916). The potential hydrolytic enzymes, clz11 and clz13, are in close proximity to pks2 and may participate in product release (PubMed:28605916). On the other side, the tetraketide arm is synthesized by a the squalestatin tetraketide synthase clz2 and enzymatically esterified to the core in the last biosynthetic step, by the acetyltransferase clz6 (By similarity). The biosynthesis of the tetraketide must involve 3 rounds of chain extension (By similarity). After the first and second rounds methyl-transfer occurs, and in all rounds of extension the ketoreductase and dehydratase are active (By similarity). The enoyl reductase and C-MeT of clz2 are not active in the final round of extension (By similarity). The acetyltransferase clz6 appears to have a broad substrate selectivity for its acyl CoA substrate, allowing the in vitro synthesis of novel squalestatins (By similarity). The biosynthesis of SQS1 requires several oxidative steps likely performed by oxidoreductases clz3, clz15 and clz16 (Probable). Finally, in support of the identification of the cluster as being responsible for SQS1 production, the cluster contains a gene encoding a putative squalene synthase (SS) clz20, suggesting a likely mechanism for self-resistance (Probable).
  Evidence for the pathway: curator inference (PMID:28605916)
Member: NADP-dependent dehydrogenase clz5, gene clz5, UniProt A0A345BJN5, EC 1.1.1.-
  Location: Cytoplasm, cytosol
  Function: NADP-dependent dehydrogenase; part of the gene cluster that mediates the biosynthesis of squalestatin S1 (SQS1, also known as zaragozic acid A), a heavily oxidized fungal polyketide that offers potent cholesterol lowering activity by targeting squalene synthase (SS) (PubMed:28605916). SQS1 is composed of a 2,8-dioxobicyclic[3.2.1]octane-3,4,5-tricarboxyclic acid core that is connected to two lipophilic polyketide arms (PubMed:28605916). These initial steps feature the priming of an unusual benzoic acid starter unit onto the highly reducing polyketide synthase clz14, followed by oxaloacetate extension and product release to generate a tricarboxylic acid containing product (PubMed:28605916). The phenylalanine ammonia lyase (PAL) clz10 and the acyl-CoA ligase clz12 are involved in transforming phenylalanine into benzoyl-CoA (PubMed:28605916). The citrate synthase-like protein clz17 is involved in connecting the C-alpha-carbons of the hexaketide chain and oxaloacetate to afford the tricarboxylic acid unit (PubMed:28605916). The potential hydrolytic enzymes, clz11 and clz13, are in close proximity to pks2 and may participate in product release (PubMed:28605916). On the other side, the tetraketide arm is synthesized by a the squalestatin tetraketide synthase clz2 and enzymatically esterified to the core in the last biosynthetic step, by the acetyltransferase clz6 (By similarity). The biosynthesis of the tetraketide must involve 3 rounds of chain extension (By similarity). After the first and second rounds methyl-transfer occurs, and in all rounds of extension the ketoreductase and dehydratase are active (By similarity). The enoyl reductase and C-MeT of clz2 are not active in the final round of extension (By similarity). The acetyltransferase clz6 appears to have a broad substrate selectivity for its acyl CoA substrate, allowing the in vitro synthesis of novel squalestatins (By similarity). The biosynthesis of SQS1 requires several oxidative steps likely performed by oxidoreductases clz3, clz15 and clz16 (Probable). Finally, in support of the identification of the cluster as being responsible for SQS1 production, the cluster contains a gene encoding a putative squalene synthase (SS) clz20, suggesting a likely mechanism for self-resistance (Probable).
  Evidence for the pathway: curator inference (PMID:28605916)
Member: Acyltransferase clz6, gene clz6, UniProt A0A345BJP2, EC 2.3.1.-
  Function: Acyltransferase; part of the gene cluster that mediates the biosynthesis of squalestatin S1 (SQS1, also known as zaragozic acid A), a heavily oxidized fungal polyketide that offers potent cholesterol lowering activity by targeting squalene synthase (SS) (PubMed:28605916). SQS1 is composed of a 2,8-dioxobicyclic[3.2.1]octane-3,4,5-tricarboxyclic acid core that is connected to two lipophilic polyketide arms (PubMed:28605916). These initial steps feature the priming of an unusual benzoic acid starter unit onto the highly reducing polyketide synthase clz14, followed by oxaloacetate extension and product release to generate a tricarboxylic acid containing product (PubMed:28605916). The phenylalanine ammonia lyase (PAL) clz10 and the acyl-CoA ligase clz12 are involved in transforming phenylalanine into benzoyl-CoA (PubMed:28605916). The citrate synthase-like protein clz17 is involved in connecting the C-alpha-carbons of the hexaketide chain and oxaloacetate to afford the tricarboxylic acid unit (PubMed:28605916). The potential hydrolytic enzymes, clz11 and clz13, are in close proximity to pks2 and may participate in product release (PubMed:28605916). On the other side, the tetraketide arm is synthesized by a the squalestatin tetraketide synthase clz2 and enzymatically esterified to the core in the last biosynthetic step, by the acetyltransferase clz6 (By similarity). The biosynthesis of the tetraketide must involve 3 rounds of chain extension (By similarity). After the first and second rounds methyl-transfer occurs, and in all rounds of extension the ketoreductase and dehydratase are active (By similarity). The enoyl reductase and C-MeT of clz2 are not active in the final round of extension (By similarity). The acetyltransferase clz6 appears to have a broad substrate selectivity for its acyl CoA substrate, allowing the in vitro synthesis of novel squalestatins (By similarity). The biosynthesis of SQS1 requires several oxidative steps likely performed by oxidoreductases clz3, clz15 and clz16 (Probable). Finally, in support of the identification of the cluster as being responsible for SQS1 production, the cluster contains a gene encoding a putative squalene synthase (SS) clz20, suggesting a likely mechanism for self-resistance (Probable).
  Evidence for the pathway: curator inference (PMID:28605916)
Member: Zaragozic acid A biosynthesis cluster protein 8, gene clz8, UniProt A0A345BJN7
  Function: Part of the gene cluster that mediates the biosynthesis of squalestatin S1 (SQS1, also known as zaragozic acid A), a heavily oxidized fungal polyketide that offers potent cholesterol lowering activity by targeting squalene synthase (SS) (PubMed:28605916). SQS1 is composed of a 2,8-dioxobicyclic[3.2.1]octane-3,4,5-tricarboxyclic acid core that is connected to two lipophilic polyketide arms (PubMed:28605916). These initial steps feature the priming of an unusual benzoic acid starter unit onto the highly reducing polyketide synthase clz14, followed by oxaloacetate extension and product release to generate a tricarboxylic acid containing product (PubMed:28605916). The phenylalanine ammonia lyase (PAL) clz10 and the acyl-CoA ligase clz12 are involved in transforming phenylalanine into benzoyl-CoA (PubMed:28605916). The citrate synthase-like protein clz17 is involved in connecting the C-alpha-carbons of the hexaketide chain and oxaloacetate to afford the tricarboxylic acid unit (PubMed:28605916). The potential hydrolytic enzymes, clz11 and clz13, are in close proximity to pks2 and may participate in product release (PubMed:28605916). On the other side, the tetraketide arm is synthesized by a the squalestatin tetraketide synthase clz2 and enzymatically esterified to the core in the last biosynthetic step, by the acetyltransferase clz6 (By similarity). The biosynthesis of the tetraketide must involve 3 rounds of chain extension (By similarity). After the first and second rounds methyl-transfer occurs, and in all rounds of extension the ketoreductase and dehydratase are active (By similarity). The enoyl reductase and C-MeT of clz2 are not active in the final round of extension (By similarity). The acetyltransferase clz6 appears to have a broad substrate selectivity for its acyl CoA substrate, allowing the in vitro synthesis of novel squalestatins (By similarity). The biosynthesis of SQS1 requires several oxidative steps likely performed by oxidoreductases clz3, clz15 and clz16 (Probable). Finally, in support of the identification of the cluster as being responsible for SQS1 production, the cluster contains a gene encoding a putative squalene synthase (SS) clz20, suggesting a likely mechanism for self-resistance (Probable).
  Evidence for the pathway: curator inference (PMID:28605916)
